Glycine, serine and threonine metabolism in Acinetobacter baumannii ATCC 19606 = CIP 70.34 = JCM 6841
Subsystem of Curated model of A. baumannii ATCC 19606 (BioModels MODEL2406250008), a genome-scale metabolic model of Acinetobacter baumannii ATCC 19606 = CIP 70.34 = JCM 6841. It holds 24 reactions and 31 genes.

1. D-serine ammonia-lyase, EC 4.3.1.18
   D-Serine → Pyruvate + Ammonia  (cytoplasm)
   Genes: PROKKA_00236

2. ATP:L-aspartate 4-phosphotransferase, EC 2.7.2.4
   L-Aspartate + ATP → ADP + 4-Phospho-L-aspartate  (cytoplasm)
   Genes: PROKKA_03367

3. L-Aspartate-4-semialdehyde:NADP+ oxidoreductase (phosphorylating), EC 1.2.1.11
   4-Phospho-L-aspartate + NADPH → NADP+ + Orthophosphate + L-Aspartate 4-semialdehyde  (cytoplasm)
   Genes: PROKKA_00700

4. L-Homoserine:NAD+ oxidoreductase, EC 1.1.1.3
   L-Aspartate 4-semialdehyde + NADH + H+ → L-Homoserine + NAD+  (cytoplasm)
   Genes: PROKKA_02968 or PROKKA_00885

5. ATP:L-homoserine O-phosphotransferase, EC 2.7.1.39
   L-Homoserine + ATP → ADP + O-Phospho-L-homoserine  (cytoplasm)
   Genes: PROKKA_01400 or PROKKA_01819

6. O-phospho-L-homoserine phosphate-lyase (adding water;L-threonine-forming), EC 4.2.3.1
   O-Phospho-L-homoserine + H2O → L-Threonine + Orthophosphate  (cytoplasm)
   Genes: PROKKA_00886

7. L-threonine ammonia-lyase (2-oxobutanoate-forming), EC 4.3.1.19
   L-Threonine → 2-Oxobutanoate + Ammonia  (cytoplasm)
   Genes: PROKKA_02158 or PROKKA_01802 or PROKKA_02716

8. L-Homoserine:NADP+ oxidoreductase, EC 1.1.1.3
   L-Aspartate 4-semialdehyde + NADPH + H+ → NADP+ + L-Homoserine  (cytoplasm)
   Genes: PROKKA_02968 or PROKKA_00885

9. L-2,4-diaminobutyrate:2-oxoglutarate 4-aminotransferase, EC 2.6.1.76, 2.6.1.-
   L-Glutamate + L-Aspartate 4-semialdehyde → 2-Oxoglutarate + L-2,4-Diaminobutanoate  (cytoplasm)
   Genes: PROKKA_02117

10. ATP:(R)-glycerate 3-phosphotransferase, EC 2.7.1.31
   D-Glycerate + ATP → 3-Phospho-D-glycerate + ADP  (cytoplasm)
   Genes: PROKKA_01959

11. 3-Phospho-D-glycerate:NAD+ 2-oxidoreductase, EC 1.1.1.95
   3-Phospho-D-glycerate + NAD+ → NADH + 3-Phosphonooxypyruvate + H+  (cytoplasm)
   Genes: PROKKA_01492

12. 3-Phosphoserine:2-oxoglutarate aminotransferase, EC 2.6.1.52
   3-Phosphonooxypyruvate + L-Glutamate → 2-Oxoglutarate + O-Phospho-L-serine  (cytoplasm)
   Genes: PROKKA_01986

13. O-Phospho-L-serine phosphohydrolase, EC 3.1.3.3
   O-Phospho-L-serine + H2O → Orthophosphate + L-Serine  (cytoplasm)
   Genes: PROKKA_01285 or PROKKA_01819

14. L-serine ammonia-lyase, EC 4.3.1.17, 4.3.1.19
   L-Serine → Pyruvate + Ammonia  (cytoplasm)
   Genes: PROKKA_02158 or PROKKA_03664 or PROKKA_01802 or PROKKA_02716

15. 5,10-Methylenetetrahydrofolate:glycine hydroxymethyltransferase, EC 2.1.2.1
   Tetrahydrofolate + L-Serine + H2O ⇌ Glycine + 5,10-Methylenetetrahydrofolate  (cytoplasm)
   Genes: PROKKA_02319

16. CDP-diacylglycerol:L-serine 3-phosphatidyltransferase, EC 2.7.8.8
   CDP-diacylglycerol + L-Serine ⇌ CMP + Phosphatidylserine  (cytoplasm)
   Genes: PROKKA_01628

17. L-serine hydro-lyase [adding 1-C-(indol-3-yl)glycerol 3-phosphate, EC 4.2.1.20
   Indoleglycerol phosphate + L-Serine → D-Glyceraldehyde 3-phosphate + L-Tryptophan + H2O  (cytoplasm)
   Genes: PROKKA_01728 or PROKKA_01723

18. D-phosphoglycerate 2,3-phosphomutase, EC 5.4.2.11, 5.4.2.12
   3-Phospho-D-glycerate ⇌ 2-Phospho-D-glycerate  (cytoplasm)
   Genes: PROKKA_00892

19. aminoacetone:oxygen oxidoreductase(deaminating), EC 1.4.3.4, 1.4.3.21
   Aminoacetone + Oxygen + H2O ⇌ Methylglyoxal + Ammonia + Hydrogen peroxide  (cytoplasm)
   Genes: PROKKA_02776

20. dihydrolipoylprotein:NAD+ oxidoreductase, EC 1.8.1.4
   Dihydrolipoylprotein + NAD+ → NADH + Lipoylprotein + H+  (cytoplasm)
   Genes: PROKKA_01887 or PROKKA_01788 or PROKKA_02976

21. Choline:NADH oxidoreductase, EC 1.1.1.1
   Choline + NAD+ → Betaine aldehyde + NADH + H+  (cytoplasm)
   Genes: PROKKA_01337 or PROKKA_00692

22. Glycine betaine:NAD+ oxidoreductase, EC 1.2.1.8
   Betaine aldehyde + NAD+ + H2O → Betaine + NADH + 2 H+  (cytoplasm)
   Genes: PROKKA_00190 or PROKKA_03312

23. p-Cumic alcohol:NADP+ oxidoreductase, EC 1.2.1.8
   H2O + NADP+ + Betaine aldehyde → NADPH + 2 H+ + Betaine  (cytoplasm)
   Genes: PROKKA_03312

24. choline dehydrogenase, EC 1.1.99.1
   Betaine aldehyde + FAD → FADH2 + Betaine  (cytoplasm)
   Genes: PROKKA_00189